3-oxo-arachidoyl-ACPs (cpd22072) in ModelSEED biochemistry

formula C34H62N3O10PR2S, charge 0; SMILES *[NH2+][C@@H](COP(=O)([O-])OCC(C)(C)[C@@H](O)C(=O)NCCC(=O)NCCSC(=O)CC(=O)CCCCCCCCCCCCCCCCC)C(*)=O

Synonyms: C20-phosphopantetheine(1-) residue; O-(S-3-oxoeicosanoylpantetheine-4'-phosphoryl)-L-serine residue; O-(S-3-oxoeicosanoylpantetheine-4'-phosphoryl)-L-serine(1-) residue; O-(S-3-oxoeicosanoylpantetheine-4'-phosphoryl)serine(1-); O-(S-3-oxoicosanoylpantetheine-4'-phosphoryl)serine(1-); a 3-oxo-arachidoyl-[acp]; a 3-oxoarachidoyl-[acp]; a 3-oxoarachidoyl-[acyl-carrier-protein]

MetaCyc 3-oxo-arachidoyl-ACPs; ChEBI 83440

Formed in:
- Malonyl-CoA + Stearoyl-[acyl-carrier protein] <=> CoA + CO2 + 3-oxo-arachidoyl-ACPs (rxn26639, EC 2.3.1.-)
- H+ + Malonyl-acyl-carrierprotein- + Stearoyl-[acyl-carrier protein] <=> CO2 + ACP + 3-oxo-arachidoyl-ACPs (rxn57585)
Consumed in:
- NADPH + H+ + 3-oxo-arachidoyl-ACPs <=> NADP + R-3-hydroxyarachidoyl-ACPs (rxn26630, EC 2.3.1.-)